mel-9 (WB:WBGene00003194)
Organism: Caenorhabditis elegans
Type: Gene Ontology causal activity model

Annotated activities:
- WBGene00003194 acts causally upstream of or within embryo development ending in birth or egg hatching [mutant phenotype: PMID 3224814]